MNXR141644: cysteine-S-conjugate beta-lyase

Reaction: S-(1,2-Dichlorovinyl)thiol + pyruvate + NH4(+) = S-(1,2-Dichlorovinyl)-L-cysteine + H2O
Not balanced or not checked.
Compounds:
- S-(1,2-Dichlorovinyl)thiol (MNXM1363601; keggC:C20318), C2H2Cl2S, charge 0, SMILES S/C(Cl)=C\Cl
- pyruvate (MNXM23; chebi:15361), C3H3O3, charge -1, SMILES CC(=O)C(=O)[O-]
- NH4(+) (MNXM729302; chebi:28938), H4N, charge 1, SMILES [H][N+]([H])([H])[H]
- S-(1,2-Dichlorovinyl)-L-cysteine (MNXM740473; sabiorkM:29682)
- H2O (WATER; mnx:WATER), H2O, charge 0, SMILES [H]O[H]
EC numbers: 4.4.1.13 (cysteine-S-conjugate beta-lyase)

The same reaction in each source database:
- SABIO-RK 13982: H2O + S-(1,2-Dichlorovinyl)-L-cysteine = Pyruvate + NH3 + S-(1,2-Dichlorovinyl)thiol
